CDP-abequose biosynthesis

Organisms with evidence: Salmonella enterica subsp. enterica serovar Typhimurium
Source: MetaCyc

Reaction steps:
1. CDP-4-dehydro-3,6-dideoxy-α-D-glucose + NADPH + H+ => CDP-α-abequose + NADP+ (EC 1.1.1.341; RXN-9158)
   enzyme: CDP-abequose synthase [Salmonella enterica], encoded by rfbJ (STM2089)

Genes (1): rfbJ

Identifier: PWY-5831
Pathway class: CDP-sugar Biosynthesis
Expected taxonomic range: Enterobacterales
